Defective ABCC8 can cause hypo- and hyper-glycemias

Organism: Homo sapiens
Source: Reactome R-HSA-5683177

Part of: ABC transporter disorders

ATP-binding cassette sub-family C member 8 (ABCC8) is a subunit of the beta-cell ATP-sensitive potassium channel (KATP). KATP channels play an important role in the control of insulin release. Elevation of the ATP:ADP ratio closes KATP channels leading to cellular depolarisation, calcium influx and exocytosis of insulin from its storage granules. Defects in ABCC8 can cause dysregulation of insulin secretion resulting in hyperglycemias or hypoglycemias. Specific phenotypes observed are noninsulin-dependent diabetes mellitus (NIDDM; MIM:125853), permanent neonatal diabetes mellitus (PNDM; MIM:606176), transient neonatal diabetes mellitus 2 (TNDM2; MIM:610374), familial hyperinsulinemic hypoglycemia 1 (HHF1; MIM:256450) and leucine-induced hypoglycemia (LIH; MIM:240800) (Edghill et al. 2010, Flanagan et al. 2009, Yorifuji 2014, Yang et al. 2010, Chandran et al. 2014).
References, PMID: 25317244, 20922570, 18767144, 20500788, 25077087

Steps (the source gives no order):

Step 1: Defective ABCC8 does not form functional KATP channels, causing hyperinsulinemic hypoglycemia
ATP-binding cassette sub-family C member 8 (ABCC8) is a subunit of the beta-cell ATP-sensitive potassium channel (KATP). KATP channels play an important role in the control of insulin release. Elevation of the ATP:ADP ratio closes KATP channels leading to cellular depolarisation, calcium influx and exocytosis of insulin from its storage granules. Defects in ABCC8 can cause dysregulation of insulin secretion resulting in hyperglycemias or hypoglycemias.
Familial hyperinsulinemic hypoglycemia (see HHF1; MIM:256450) is a disorder caused by defective negative feedback regulation of insulin secretion (persistent hyperinsulinism) leading to severe hypoglycemia. The most commom ABCC8 mutations causing HHF1 include F1388del, A1330Gfs*35, V187D and E1507K (Thomas et al. 1995, Nestorowicz et al. 1996, Otonkoshi et al. 1999).
Failed reaction: it does not take place, and no products form. Normal inputs: KCNJ11 tetramer:ABCC8 mutants [plasma membrane] + 4 ATP [cytosol]
Where:
  KCNJ11 tetramer:ABCC8 mutants = complex of 4 KCNJ11, ABCC8 mutants (HHF1)
  ABCC8 mutants (HHF1) = any of ABCC8 A1330Gfs*35, ABCC8 E1507K, ABCC8 F1388del, ABCC8 V187D
  ABCC8 A1330Gfs*35: with Replacement of residues 1330 to 1363
  ABCC8 F1388del: with Deletion of residues 1388 to 1388
References, PMID: 7847376, 8923011, 10334322

Step 2: Activating ABCC8 mutants cause hyperglycemia in permanent neonatal diabetes mellitus (PNDM) and transient neonatal DM (TNDM)
Neonatal diabetes mellitus (NDM) is a rare condition defined as insulin-requiring hyperglycemia within the first month of life. About half of the neonates have a transient form that resolves at a median age of 3 months whereas the rest have a permanent form of diabetes.
ATP-binding cassette sub-family C member 8 (ABCC8) is a subunit of the beta-cell ATP-sensitive potassium channel (KATP). KATP channels play an important role in the control of insulin release. Elevation of the ATP:ADP ratio closes KATP channels leading to cellular depolarisation, calcium influx and exocytosis of insulin from its storage granules. Defects in ABCC8 can cause dysregulation of insulin secretion resulting in hyperglycemias or hypoglycemias.
Defects in ABCC8 can cause permanent neonatal diabetes mellitus (PNDM; MIM:606176). Wild-type ABCC8 confers a lower open-channel probability (Po) than activating mutations of ABCC8, where overactive KATP channels reduce insulin secretion, resulting in hyperglycemia, diagnosed within the first months of life. PNDM requires lifelong therapy. Mutations causing PNDM include P132L, L213R, N72S, A1185E and E382K (Proks et al. 2006, Babenko et al. 2006, Ellard et al. 2007).
Defects in ABCC8 can also cause transient noenatal diabetes mellitus 2 (TNDM2; MIM:610374). Babies are born with intrauterine growth retardation and present within the first 6 weeks of life with severe failure to thrive, hyperglycemia, and dehydration. The condition usually resolves within the first 6 months after birth but there is a predisposition to type 2 diabetes later in life (Naylor et al. 2011). Activating mutations causing TNDM2 are R1379C and L582V (Babenko et al. 2006). These mutations confer a higher open-channel probability (Po) than wild-type ABCC8, keeping the KATP channel open thus not allow cellular depolarisation to occur with the end result of reduced insulin secretion and hyperglycemia.
Equation: K+ [cytosol] => K+ [extracellular region]
Enzyme or catalyst: ABCC8 mutants (PNDM, TNDM2) [plasma membrane], ATP-activated inward rectifier potassium channel activity
Where:
  ABCC8 mutants (PNDM, TNDM2) = any of ABCC8 P132L, ABCC8 A1185E, ABCC8 E382K, ABCC8 L213R, ABCC8 N72S, ABCC8 L582V, ABCC8 R1379C
References, PMID: 16613899, 16885549, 17668386, 24843477

Genes (2): ABCC8, KCNJ11